Gpr85
Organism: Mus musculus
Protein name: Probable G protein-coupled receptor 85

Ligands in cell-cell communication lists:
- Cxcl14 (C-X-C motif chemokine 14): listed by ConnectomeDB2025; inferred from the human pair; PMID 30204129